CALML5 protein (gene CALML5, UniProt A4IFQ6, BMDBP02828)

Organism: Bos taurus
Type: enzyme
General function: Involved in calcium ion binding

Associated metabolites
Calcium